Adipose Triglyceride Lipase in Hepatic Physiology and Pathophysiology
Adipose Triglyceride Lipase in Hepatic Physiology and Pathophysiology. Tianjiao Li, et al. Biomolecules. 2022 Jan;12(1):57. PMC8773762, F2

Simplified overview of regulation of ATGL expression. ATGL is demonstrated to be activated by β-adrenergic activation. AMPK phosphorylates ATGL at Ser 406 therefore activates its enzymatic activities. Insulin inhibits ATGL expression through upregulating SIRT1, which restrains the nuclear localization of FoxO1 by deacetylating. Insulin also inhibits ATGL expression through Egr1-mTORC1 signaling pathway. Sp1 has an inhibitory control over ATGL in preadipocytes, while the functional interaction of PPARγ and Sp1 transactivates ATGL in mature adipocytes. TNF-α downregulates ATGL mRNA level but does not alter its protein level.

Possible Homo sapiens genes, matched automatically to the figure's text: EGR1, SP1, SIRT1
